citrate (Si)-synthase
EC 2.3.3.1
Class: Transferases > Acyltransferases > Acyl groups converted into alkyl groups on transfer
Systematic name: acetyl-CoA:oxaloacetate C-acetyltransferase [thioester-hydrolysing, (pro-S)-carboxymethyl-forming]
Also called: (R)-citric synthase; citrate oxaloacetate-lyase [(pro-3S)-CH2COO-->acetyl-CoA]

[Reaction]
  acetyl-CoA + H2O + oxaloacetate = citrate + CoA

[Reactions in KEGG]
  Citrate + CoA <=> Acetyl-CoA + H2O + Oxaloacetate (R00351)

[Substrates]
  acetyl-CoA; H2O; oxaloacetate

[Products]
  citrate; CoA

[Pathways]
  Citrate cycle (TCA cycle) (map00020)
  Glyoxylate and dicarboxylate metabolism (map00630)
  Metabolic pathways (map01100)
  Biosynthesis of secondary metabolites (map01110)
  Microbial metabolism in diverse environments (map01120)

[Comment]
  The stereospecificity of this enzyme is opposite to that of EC 2.3.3.3, citrate (Re)-synthase, which is found in some anaerobes. Citrate synthase for which the stereospecificity with respect to C-2 of oxaloacetate has not been established are included in EC 2.3.3.16, citrate synthase (unknown stereospecificity).

[Orthologs]
  citrate synthase (CS, gltA, K01647): human CS; budding yeast CIT2, CIT1, CIT3; Arabidopsis CSY3, ATCS, CSY1, CSY2, CSY5; E. coli gltA

[History]
  EC 2.3.3.1 created 1961 as EC 4.1.3.7, transferred 2002 to EC 2.3.3.1, modified 2014

[References]
  Lenz H et al. Stereochemistry of si-citrate synthase and ATP-citrate-lyase reactions. Eur J Biochem 24:207-15 (1971) PMID:5157292
  Karpusas M et al. Proposed mechanism for the condensation reaction of citrate synthase: 1.9-A structure of the ternary complex with oxaloacetate and carboxymethyl coenzyme A. Biochemistry 29:2213-9 (1990) PMID:2337600
  van Rooyen JP et al. Identification of the stereoisomeric configurations of methylcitric acid produced by si-citrate synthase and methylcitrate synthase using capillary gas chromatography-mass spectrometry. J Inherit Metab Dis 17:738-47 (1994) PMID:7707698
